MNXR203770: reaction in the MetaNetX namespace

Reaction: UTP (MNXM1101474) + kanamycin A (MNXM5195) = diphosphate (MNXM11) + 4'-uridylylkanamycin A (MNXM1412671)
Mass and charge balanced.
Compounds:
- UTP (MNXM1101474; chebi:46398), C9H11N2O15P3, charge -4, SMILES O=C1C=CN([C@@H]2O[C@H](COP(=O)([O-])OP(=O)([O-])OP(=O)([O-])[O-])[C@@H](O)[C@H]2O)C(=O)N1
- kanamycin A (MNXM5195; chebi:58214), C18H40N4O11, charge 4, SMILES [NH3+]C[C@H]1O[C@H](O[C@H]2[C@H](O)[C@@H](O[C@H]3O[C@H](CO)[C@@H](O)[C@H]([NH3+])[C@H]3O)[C@H]([NH3+])C[C@@H]2[NH3+])[C@H](O)[C@@H](O)[C@@H]1O
- diphosphate (MNXM11; chebi:33019), HO7P2, charge -3, SMILES [H]OP(=O)([O-])OP(=O)([O-])[O-]
- 4'-uridylylkanamycin A (MNXM1412671; chebi:233210), C27H50N6O19P, charge 3, SMILES [NH3+]C[C@H]1O[C@H](O[C@H]2[C@H](O)[C@@H](O[C@H]3O[C@H](CO)[C@@H](O)[C@H]([NH3+])[C@H]3O)[C@H]([NH3+])C[C@@H]2[NH3+])[C@H](O)[C@@H](O)[C@@H]1OP(=O)([O-])OC[C@H]1O[C@@H](N2C=CC(=O)NC2=O)[C@H](O)[C@@H]1O

The same reaction in each source database:
- Rhea 83707: kanamycin A + UTP = 4'-uridylylkanamycin A + diphosphate
